A drug

Properties
* Formula: C25H19ClF2N4O3S
* Exact mass: 528.0834
* Mol weight: 528.96

Efficacy
* Antineoplastic

Targets
* KRAS

Pathways of the targets
* Ras signaling pathway (hsa04014)
* PI3K-Akt signaling pathway (hsa04151)
* Pathways in cancer (hsa05200)

Name of this drug: Olomorasib (USAN)
KEGG drug D12853

Classification
* Target-based classification of drugs > Not elsewhere classified > Environmental information processing > G protein > KRAS

Cross-references
* CAS: 2771246-13-8
* PubChem: 497621266
